Reaction: (3-Hydroxymethyl)-phenoxymethylpenicillin (MNXM165285) + H2O (WATER) = Substituted beta-amino acid (MNXM740674)
Not balanced or not checked.

The same reaction in each source database:
- SABIO-RK: H2O + (3-Hydroxymethyl)-phenoxymethylpenicillin = Substituted beta-amino acid

Names: beta-lactamase
EC numbers: 3.5.2.6 (beta-lactamase)
Source identifiers: SABIO-RK 11347
MetaNetX MNXR130432
